Reaction: GMP + diphosphate + a spliced tRNA + H(+) = GTP + an [RNA]-3'-ribonucleoside-2',3'-cyclophosphate + a 3'-half-tRNA molecule with a 5'-OH end + H2O
Mass and charge balanced.
Compounds:
- GMP (MNXM1101285; chebi:58115), C10H12N5O8P, charge -2, SMILES NC1=NC2=C(N=CN2[C@@H]2O[C@H](COP(=O)([O-])[O-])[C@@H](O)[C@H]2O)C(=O)N1
- diphosphate (MNXM11; chebi:33019), HO7P2, charge -3, SMILES [H]OP(=O)([O-])OP(=O)([O-])[O-]
- a spliced tRNA (MNXM148848; metacycM:Spliced-tRNA-precursor), C10H14O16P3*4, charge -3, SMILES [*]OP(=O)([O-])OC[C@H]1O[C@@H]([*])[C@H](O)[C@@H]1OP(=O)([O-])OC[C@H]1O[C@@H]([*])[C@H](O)[C@@H]1OP(=O)([O-])O[*]
- H(+) (MNXM1; mnx:PROTON), H, charge 1, SMILES [H+]
- GTP (MNXM1103553; chebi:37565), C10H12N5O14P3, charge -4, SMILES NC1=NC2=C(N=CN2[C@@H]2O[C@H](COP(=O)([O-])OP(=O)([O-])OP(=O)([O-])[O-])[C@@H](O)[C@H]2O)C(=O)N1
- an [RNA]-3'-ribonucleoside-2',3'-cyclophosphate (MNXM727720; metacycM:Cyclic-Phosphate-Terminated-RNAs), C5H6O9P2*2, charge -2, SMILES [*]OP(=O)([O-])OC[C@H]1O[C@@H]([*])[C@@H]2OP(=O)([O-])O[C@@H]21
- a 3'-half-tRNA molecule with a 5'-OH end (MNXM729271; metacycM:Pre-tRNA-3-prime-half-molecules), C5H8O7P*2, charge -1, SMILES [*]OP(=O)([O-])O[C@H]1[C@@H](O)[C@H]([*])O[C@@H]1CO
- H2O (WATER; mnx:WATER), H2O, charge 0, SMILES [H]O[H]

The same reaction in each source database:
- MetaCyc: a 5'-half-tRNA molecule with a 2',3'-cyclic phosphate end + a 3'-half-tRNA molecule with a 5'-OH end + GTP + H2O => a spliced tRNA + GMP + diphosphate + H+

Names: 3'-phosphate/5'-hydroxy nucleic acid ligase
EC numbers: 6.5.1.8 (3'-phosphate/5'-hydroxy nucleic acid ligase)
Source identifiers: MetaCyc RXN-17942
MetaNetX MNXR121286
